Pathway: S-adenosylmethioninamine biosynthesis
Organism: Pseudomonas savastanoi pv. phaseolicola (strain 1448A / Race 6) (Pseudomonas syringae pv. phaseolicola (strain 1448A / Race 6))

Class: Amine and polyamine biosynthesis

Sub-pathway: S-adenosylmethioninamine from S-adenosyl-L-methionine
Step 1 of 1: S-adenosylmethionine decarboxylase proenzyme, gene speD (PSPPH_0678), UniProt Q48NP3, EC 4.1.1.50
  S-adenosyl-L-methionine + H(+) = S-adenosyl 3-(methylsulfanyl)propylamine + CO2 [RHEA:15981]
  Cofactors: pyruvate
  Function: Catalyzes the decarboxylation of S-adenosylmethionine to S-adenosylmethioninamine (dcAdoMet), the propylamine donor required for the synthesis of the polyamines spermine and spermidine from the diamine putrescine.
  Evidence for the pathway: by sequence model
